Organisms with evidence: Homo sapiens, Pavlova sp. CCMP459, Diacronema viridis, Marchantia polymorpha
Source: MetaCyc
The source copy stores no step order; order and directions below are inferred from shared metabolites.

Reaction steps:
1. malonyl-CoA + (5Z,8Z,11Z,14Z,17Z)-icosapentaenoyl-CoA + H+ => (5Z,8Z,11Z,14Z,17Z)-3-oxodocosapentaenoyl-CoA + coenzyme A + CO2 (EC 2.3.1.-)
   enzyme: 3-oxo-icosapentaenoyl-CoA synthase [Homo sapiens], encoded by ELOVL5 (PRO0530); located in membrane
   enzyme: 3-oxo-docosapentaenoyl-CoA synthase [Pavlova sp. CCMP459], encoded by ELO (Q5QEX8)
   enzyme: 3-oxo-docosapentaenoyl-CoA synthase [Pavlova viridis], encoded by ELKJ (B2BE69)
   enzyme: 3-oxo-icosatrienoyl-CoA synthase [Marchantia polymorpha], encoded by ELO2 (Q2PEN5)
   enzyme: 3-oxo-docosapentaenoyl-CoA synthase [Homo sapiens], encoded by ELOVL2 (Q9NXB9); located in endoplasmic reticulum membrane, endoplasmic reticulum
2. (5Z,8Z,11Z,14Z,17Z)-3-oxodocosapentaenoyl-CoA + NAD(P)H + H+ => (3R,5Z,8Z,11Z,14Z,17Z)-3-hydroxydocosapentaenoyl-CoA + NAD(P)+ (EC 1.1.1.330)
   enzyme: 3-oxodocosapentaenoyl-CoA reductase [Homo sapiens], encoded by HSD17B12 (Q53GQ0); located in endoplasmic reticulum membrane, endoplasmic reticulum
3. (3R,5Z,8Z,11Z,14Z,17Z)-3-hydroxydocosapentaenoyl-CoA => (2E,7Z,10Z,13Z,16Z,19Z)-docosahexaenoyl-CoA + H2O (EC 4.2.1.134)
   no enzyme is linked to this step in the database
4. (2E,7Z,10Z,13Z,16Z,19Z)-docosahexaenoyl-CoA + a reduced unknown electron carrier => (7Z,10Z,13Z,16Z,19Z)-docosapentaenoyl-CoA + an oxidized unknown electron carrier (EC 1.3.1.93)
   no enzyme is linked to this step in the database
5. (7Z,10Z,13Z,16Z,19Z)-docosapentaenoyl-CoA + oxygen + 2 ferrocytochrome b5 + 2 H+ => (4Z,7Z,10Z,13Z,16Z,19Z)-docosahexaenoyl-CoA + 2 H2O + 2 ferricytochrome b5 (EC 1.14.19.-)
   enzyme: docosapentaenoyl-CoA 4-desaturase [Homo sapiens], encoded by FADS2 (O95864); located in endoplasmic reticulum membrane, plasma membrane (sensu Animalia)
6. (4Z,7Z,10Z,13Z,16Z,19Z)-docosahexaenoyl-CoA + a glycerolipid <=> a [glycerolipid]-(4Z,7Z,10Z,13Z,16Z,19Z)-docosahexaenoate + coenzyme A (EC 2.3.1.-)
   no enzyme is linked to this step in the database

Genes (7): ELOVL5, ELO, ELKJ, ELO2, ELOVL2, HSD17B12, FADS2

The pathway described above is: docosahexaenoate biosynthesis IV (4-desaturase, mammals)

Identifier: PWY-7727
Pathway class: Docosahexaenoate Biosynthesis
Expected taxonomic range: Metazoa; Eukaryota
Key reactions: docosapentaenoyl-CoA 4-desaturase
